Caption: (a) Pentose phosphate pathway (oxidative phase), (b) glutathione metabolism, (c) AdoMet synthesis, and (d) a combination of ABC. The green color indicates the genes that are related to the oxidative phase in the pentose phosphate pathway, the red color indicates the genes that are related to AdoMet synthesis, and the yellow color indicates the genes that are related to glutathione metabolism.
Paper: Transcriptome Analysis of the Influence of High-Pressure Carbon Dioxide on Saccharomyces cerevisiae under Sub-Lethal Condition. Tonghuan Yu, et al. J Fungi (Basel). 2022 Oct;8(10):1011. PMC9605315, F5a
Pathway figure: Transcriptome Analysis of the Influence of High-Pressure Carbon Dioxide on Saccharomyces cerevisiae under Sub-Lethal Condition
